EC 3.4.24.15: thimet oligopeptidase (BRENDA) (part 2 of 6)
Reaction: Preferential cleavage of bonds with hydrophobic residues at P1, P2 and P3' and a small residue at P1' in substrates of 5-15 residues
Substrates and products in Rattus norvegicus: Abz-GFSAFRQ-EDDnp + H2O -> Abz-GFSA + FRQ-EDDnp [Machado 2007]; Abz-GFSEFRQ-EDDnp + H2O -> Abz-GFSE + FRQ-EDDnp [Machado 2007]; Abz-GFSFFRQ-EDDnp + H2O -> Abz-GFSF + FRQ-EDDnp [Machado 2007]; Abz-GFSHFRQ-EDDnp + H2O -> Abz-GFSH + FRQ-EDDnp [Machado 2007]; Abz-GFSIFRQ-EDDnp + H2O -> Abz-GFSI + FRQ-EDDnp [Machado 2007]; Abz-GFSLFRQ-EDDnp + H2O -> Abz-GFSL + FRQ-EDDnp [Machado 2007]; Abz-GFSPFRQ-EDDnp + H2O -> Abz-GFSP + FRQ-EDDnp [Machado 2007]; Abz-GFSQFRQ-EDDnp + H2O -> Abz-GFSQ + FRQ-EDDnp [Machado 2007]; Abz-GFSRFRQ-EDDnp + H2O -> Abz-GFSR + FRQ-EDDnp [Machado 2007]; Abz-GFSSFRQ-EDDnp + H2O -> Abz-GFSS + FRQ-EDDnp [Machado 2007]; Abz-GFSWFRQ-EDDnp + H2O -> Abz-GFSW + FRQ-EDDnp [Machado 2007]; Abz-GFSYFRQ-EDDnp + H2O -> Abz-GFSY + FRQ-EDDnp [Machado 2007]; cleavage sites of wild-type and mutant enzymes, overview [Machado 2007]; (7-methoxycoumarin-4-yl)-acetyl-Pro-Leu-Gly-Pro-D-Lys-(2,4-dinitrophenyl) + H2O -> ? (fluorogenic substrate) [Demasi 2008]; (7-methoxycoumarin-4-yl)acetyl-Glu-His-Trp-Ser-Tyr-Gly-Leu-Arg-Pro-OH + H2O -> (7-methoxycoumarin-4-yl)acetyl-Glu-His-Trp-Ser-Tyr + Gly-Leu-Arg-Pro-OH [Bruce 2008]; (7-methoxycoumarin-4-yl)acetyl-Leu-Glu-Asn-Lys-Pro-Arg-Arg-Pro-Lys(Dnp)-OH + H2O -> ? (in wild-type, clear preference for the 7-methoxycoumarin-4-acetyl-[Ala7, Lys(dinitrophenol)9]-bradykinin substrate over 7-methoxycoumarin-4-acetyl-Pro-Leu-Gly-Pro-Lys-dinitrophenol and 7-methoxycoumarin-Leu-Glu-Asn-Lys-Pro-Arg-Arg-Pro-Lys(Dnp)-OH) [Bruce 2008]; (7-methoxycoumarin-4-yl)actayl-Glu-His-Trp-Ser-Tyr-Gly-Leu-Arg-Pro-OH + H2O -> ? [Bruce 2008]; 7-methoxycoumarin-4-acetyl-Pro-Leu-Gly-Pro-Lys-dinitrophenol + H2O -> ? (in wild-type, clear preference for the 7-methoxycoumarin-4-acetyl-[Ala7, Lys(dinitrophenol)9]-bradykinin substrate over 7-methoxycoumarin-4-acetyl-Pro-Leu-Gly-Pro-Lys-dinitrophenol and 7-methoxycoumarin-Leu-Glu-Asn-Lys-Pro-Arg-Arg-Pro-Lys(Dnp)-OH) [Bruce 2008]; 7-methoxycoumarin-4-acetyl-[Ala7, Lys(dinitrophenol)9]-bradykinin + H2O -> ? (in wild-type, clear preference for the 7-methoxycoumarin-4-acetyl-[Ala7, Lys(dinitrophenol)9]-bradykinin substrate over 7-methoxycoumarin-4-acetyl-Pro-Leu-Gly-Pro-Lys-dinitrophenol and 7-methoxycoumarin-Leu-Glu-Asn-Lys-Pro-Arg-Arg-Pro-Lys(Dnp)-OH) [Bruce 2008]; 7-methoxycoumarin-4-acetyl-PLGPdK-(2,4-dinitrophenyl) + H2O -> ? [Berti 2009]; substrate specificity of EP24.15, overview [Cleverly 2010]; pyroGlu-His-Trp-Ser-Tyr-Gly-Leu-Arg-Pro-Gly + H2O -> pyroGlu-His-Trp-Ser-Tyr + Gly-Leu-Arg-Pro-Gly (i.e. luteinizing hormone-releasing hormone or LHRH-I, EP24.15 that cleaves the hormone at the fifth and sixth bond of the decapeptide (Tyr5-Gly6) to form LHRH-(15); product: i.e. luteinizing hormone-releasing hormone(1-5) or LHRH-(1-5)) [Cleverly 2010]
Substrates and products in Rattus norvegicus: (7-methoxycoumarin-4-acetyl)-Pro-Leu-Gly-Pro-dLys-(2,4-dinitrophenyl) + H2O -> ? (a fluorescent-quenched substrate) [Dalio 2012]; Abz-GFDPFRQ-EDDnp + H2O -> ? [Simoes 2014]; Abz-GFSPFRQ-EDDnp + H2O -> ? [Icimoto 2017]
Metals and ions in Rattus norvegicus: Zn2+ (0.001 mM, stimulates) [Dahms 1992]; Zinc (contains about 2 gatoms of zinc per mol of enzyme) [McKie 1995, Tisljar 1990]; Co2+ (restores activity after EDTA treatment) [Orlowski 1989]; Zn2+ (restores activity after treatment with EDTA) [Orlowski 1989]; Zinc (contains 2 gatom of zinc per mol of enzyme, one catalytic zinc and one structural zinc) [Barrett 1995]; Ca2+ (increases the affinity for the substrate 7-methoxycoumarin-4-acetyl-Pro-Leu-Gly-Pro-Lys-dinitropheyol) [Sigman 2003]; Zn2+ (second step of structural unfolding results in complete loss of catalytic Zn2+) [Sigman 2005]; Ca2+ (extracellular Ca2+ concentration has no effect on the total amount of extracellular enzyme. Absence of Ca2+ favors the enzyme shedding from the plasma membrane into the medium. In presence of Ca2+, change of preference to R-R bonds instead of L-R bonds of substrates 2-aminobenzoyl-GGFLRRVQ-(N-(2,4-dinitrophenyl)-ethylenediamine) and 2-aminobenzoyl-GGFLRRDQ-(N-(2,4-dinitrophenyl)-ethylenediamine)) [Oliveira 2005]; Zn2+ (a zinc-dependent metallopeptidase) [Machado 2007]; metallopeptidase [Demasi 2008]; Zn2+ (zinc metalloendopeptidase) [Wu 1997]; Zn2+ (dependent on) [Cleverly 2010]; Zn2+ (a zinc metalloproteinase) [Icimoto 2017]
Activators (+) in Rattus norvegicus: 2-mercaptoethanol (enzyme that has been exposed to air in solution lacking thiol compounds shows very marked stimulation of activity by low concentrations of 2-mercaptoethanol) [Barrett 1995]; dithiothreitol (enzyme that has been exposed to air in solution lacking thiol compounds shows very marked stimulation of activity by low concentrations of dithiothreitol) [Barrett 1995]; GSSG (enzyme oligomerization, induced by S-glutathionylation, has a regulatory function, maximal activity by partial S-glutathionylation, overview) [Demasi 2008]; cocaine (cocaine treatment causes an increase in the ventral striatum in enzyme specific activity and enzyme relative mRNA amount determined by real time RT-PCR) [Dalio 2012]; H2O2 (synergistic effect of antimycin A, succinate, and antimycin A plus succinate on activation by H2O2. Antimycin A and succinate stimulate the H2O2 production and increase rTOP activity) [Icimoto 2017]
Inhibitors (-) in Rattus norvegicus: 1,10-phenanthroline [Dahms 1992, Orlowski 1983]; EDTA [Dahms 1992, Tisljar 1990, Orlowski 1989]; N-[1-(RS)-carboxy-3-phenylpropyl]-Ala-Ala-Tyr-p-aminobenzoate [Tisljar 1990, Barrett 1995, Sigman 2003]; NEM [Tisljar 1990, Orlowski 1989, Orlowski 1983]; dithiothreitol [Orlowski 1989]; EGTA [Orlowski 1989, Orlowski 1983]; leupeptin (weak) [Orlowski 1989]; PCMB [Orlowski 1989, Orlowski 1983]; dithiothreitol (10 mM, reversible) [Barrett 1995]; EDTA (reactivation by metal ions) [Barrett 1995, Orlowski 1983]; Hg2+ [Barrett 1995]; N-[1-(RS)-carboxy-3-phenylpropyl]-Ala-Ala-Phe-p-aminobenzoate [Barrett 1995]; N-[1-(RS)-carboxy-3-phenylpropyl]-Ala-Pro-Phe-p-aminobenzoate [Barrett 1995]; p-hydroxymercuribenzoate [Barrett 1995]; Tyr-Gly-Gly-Phe-Leu-Arg-Arg-Ile-Arg-Pro-Lys-Leu-Lys (i.e. dynorphin-(1-13)) [Barrett 1995]; Zn2+ (above 0.1 mM) [Barrett 1995]; N-[1(R,S)-carboxy-3-phenylpropyl]-Ala-Ala-Tyr-p-aminobenzoate (the inhibitor is degraded at the Ala-Tyr bond, thus severely limiting its utility in vivo) [Shrimpton 2000]; N-[1-(R,S)-carboxy-3-phenylpropyl]-Ala-(alpha-aminoisobutyryl)-Tyr-p-aminobenzoate (the inhibitor remains stable after 48 h with all tissues examined. The inhibitor inhibits the closely related endopeptidase EC 3.4.24.15 1/20 to 1/30 as potently as it inhibits EC 3.4.24.15) [Shrimpton 2000]; (o-aminobenzoyl)-GFSIFRQ-(N-(2,4-dinitrophenyl)ethylenediamine) [Oliveira 2001]; (o-aminobenzoyl)-GFSPPRQ-(N-(2,4-dinitrophenyl)ethylenediamine) [Oliveira 2001]; N-[1-(R,S)-carboxy-3-phenylpropyl]-Ala-((3S)-pyrrolidine-3-carboxyl)-Phe-(3-aminopropanoic acid) (IC50: 0.0063 mM, no cleavage by nephrilysin) [Steer 2002]; N-[1-(R,S)-carboxy-3-phenylpropyl]-Ala-((3S)-pyrrolidine-3-carboxyl)-Tyr-(3-aminopropanoic acid) (IC50: 0.0069 mM, no cleavage by nephrilysin) [Steer 2002]; N-[1-(R,S)-carboxy-3-phenylpropyl]-Ala-(3-amino-2-methylpropanoyl)-((3R)-3-amino-4-phenylbutanoyl)-(3-aminopropanoic acid) (IC50: 0.0794 mM, no cleavage by nephrilysin) [Steer 2002]; N-[1-(R,S)-carboxy-3-phenylpropyl]-Ala-(3-amino-2-methylpropanoyl)-((3S)-3-amino-4-phenylbutanoyl)-(3-aminopropanoic acid) (IC50: 0.0631 mM, no cleavage by nephrilysin) [Steer 2002]; N-[1-(R,S)-carboxy-3-phenylpropyl]-Ala-(3-amino-2-methylpropanoyl)-(2-aminomethyl-3-phenylpropionyl)-(3-aminopropanoic acid) (IC50: 0.158 mM, no cleavage by nephrilysin) [Steer 2002]; N-[1-(R,S)-carboxy-3-phenylpropyl]-Ala-(3-amino-2-methylpropanoyl)-Phe-(3-aminopropanoic acid) (IC50: 0.0028 mM, no cleavage by nephrilysin) [Steer 2002]
Inhibitors (-) in Rattus norvegicus: N-[1-(R,S)-carboxy-3-phenylpropyl]-Ala-(3-amino-2-methylpropanoyl)-Tyr-3-aminopropanoic acid (IC50: 0.0063 mM, no cleavage by nephrilysin) [Steer 2002]; N-[1-(R,S)-carboxy-3-phenylpropyl]-Ala-(3-aminopropanoyl)-Tyr-(3-aminopropanoic acid) (IC50: 0.0056 mM, no cleavage by nephrilysin) [Steer 2002]; N-[1-(R,S)-carboxy-3-phenylpropyl]-Ala-(piperidine-3-carboxyl)-Phe-(3-aminopropanoic acid) (IC50: 0.01 mM, no cleavage by nephrilysin) [Steer 2002]; N-[1-(R,S)-carboxy-3-phenylpropyl]-Ala-(piperidine-3-carboxyl)-Tyr-(3-aminopropanoic acid) (IC50: 0.0056 mM, no cleavage by nephrilysin) [Steer 2002]; N-[1-(R,S)-carboxy-3-phenylpropyl]-Ala-Ala-((3S)-3-amino-4-(4-hydroxyphenyl)butanoyl)-(3-aminopropanoic acid) (IC50: 0.0251 mM, no cleavage by nephrilysin) [Steer 2002]; N-[1-(R,S)-carboxy-3-phenylpropyl]-Ala-Ala-beta-2-Phe-(3-aminopropanoylic acid) (IC50: 0.04 mM, no cleavage by nephrilysin) [Steer 2002]; N-[1-(R,S)-carboxy-3-phenylpropyl]-Ala-Ala-Phe-(3-aminopropanoic acid) (IC50: 0.0036 mM, no cleavage by nephrilysin) [Steer 2002]; N-[1-(R,S)-carboxy-3-phenylpropyl]-Ala-Ala-Tyr-(3-aminopropanoic acid) (IC50: 0.00012 mM, complete degradation by nephrilysin) [Steer 2002]; N-[1-(R,S)-carboxy-3-phenylpropyl]-Ala-Ala-Tyr-p-aminobenzoate (IC50: 0.00006 mM, potent and specific inhibitor, unstable in vivo due to cleavage between the alanine and tyrosine residues by the enzyme nephrilysin. This cleavage generates a potent inhibitor of angiotensin converting enzyme, thereby limiting the use of the inhibitor for in vivo studies) [Steer 2002]; N-[1-(R,S)-carboxy-3-phenylpropyl]-Ala-Pro-Phe-(3-aminopropanoic acid) (IC50: 0.00079 mM, no cleavage by nephrilysin) [Steer 2002]; N-[1-(R,S)-carboxy-3-phenylpropyl]-Ala-Pro-Tyr-(3-aminopropanoic acid) (IC50: 0.00066 mM, no cleavage by nephrilysin) [Steer 2002]; ADP [Portaro 2001]; ATP (Zn2+ at the active center of the enzyme is the target for the ATP binding to the enzyme leading to the peptidase inhibition and to the enzyme autophosphorylation) [Portaro 2001]; (3-aminopropanoyl)-Pro-Pro-Gly-Phe-(3-aminopropanoic acid)-Pro-Phe-Arg (no degradation by EC 3.4.24.15) [Lew 2001]; Arg-Pro-Ala-Gly-Phe-(3-aminopropanoyl)-Pro-Phe-Arg (no degradation by EC 3.4.24.15) [Lew 2001]; Arg-Pro-Pro-Ala-Phe-(3-aminopropanoyl)-Pro-Phe-Arg (low degradation by EC 3.4.24.15) [Lew 2001]; Arg-Pro-Pro-Gly-Phe-Ser-Pro-Phe-Arg (IC50: 0.007 mM, degradation by EC 3.4.24.15) [Lew 2001]; RPPG-((3R)-3-amino-4-phenylbutanoic acid)-SPFR (IC50: 0.012 mM; no degradation by EC 3.4.24.15) [Lew 2001]
Inhibitors (-) in Rattus norvegicus: RPPG-((3S)-3-amino-4-phenylbutanoic acid)-SPFR (IC50: 0.02 mM; no degradation by EC 3.4.24.15) [Lew 2001]; RPPG-(2-aminomethyl-3-phenylpropionic acid)-SPFR (no degradation by EC 3.4.24.15) [Lew 2001]; RPPGF-((3R)-3-amino-4-hydroxybutanoic acid)-PFR (no degradation by EC 3.4.24.15) [Lew 2001]; angiotensin I (inhibits hydrolysis of 7-methoxycoumarin-4-acetyl-Pro-Leu-Gly-Pro-D-Lys-(2,4-dinitrophenyl)) [Rioli 2003]; angiotensin II (inhibits hydrolysis of 7-methoxycoumarin-4-acetyl-Pro-Leu-Gly-Pro-D-Lys-(2,4-dinitrophenyl)) [Rioli 2003]; bradykinin (inhibits hydrolysis of 7-methoxycoumarin-4-acetyl-Pro-Leu-Gly-Pro-D-Lys-(2,4-dinitrophenyl)) [Rioli 2003]; dynorphin A1-13 (inhibits hydrolysis of 7-methoxycoumarin-4-acetyl-Pro-Leu-Gly-Pro-D-Lys-(2,4-dinitrophenyl)) [Rioli 2003]; LVVYPWTQRY (inhibits hydrolysis of 7-methoxycoumarin-4-acetyl-Pro-Leu-Gly-Pro-D-Lys-(2,4-dinitrophenyl)) [Rioli 2003]; PVNFKFLSH (inhibits hydrolysis of 7-methoxycoumarin-4-acetyl-Pro-Leu-Gly-Pro-D-Lys-(2,4-dinitrophenyl)) [Rioli 2003]; VVYPWTQRY (inhibits hydrolysis of 7-methoxycoumarin-4-acetyl-Pro-Leu-Gly-Pro-D-Lys-(2,4-dinitrophenyl)) [Rioli 2003]; captopril (0.005 mM) [Molina 2000]; HVVR-4-nitroanilide [Molina 2000]; N-[1(R,S)-carboxy-3-phenylpropyl]-Ala-Ala-Phe-p-aminobenzoate (0.005 mM) [Molina 2000]; N-(1-(R,S)-carboxy-3-phenylpropyl)-L-Ala-L-Ala-L-Tyr-p-aminobenzoate [Jeske 2006]; JA-2 (i.e. N-[1-(R,S)-carboxy-3-phenylpropyl]Ala-Aib-Tyrp-aminobenzoate, the aromatic ring of Tyr605 was an important anchor for its interaction with wild-type TOP) [Machado 2007]; N-(1-(RS)-carboxy-3-phenylpropyl)-Ala-Aib-Tyr-p-aminobenzoate [Berti 2009]; N-[1-(R,S)-carboxy-3-phenylpropyl]-Ala-Ala-Phe-pAB (i.e. cFP-AAF-pAB, a transition state analogue inhibitor specific for EP24.15) [Wu 1997]; N-[1-(R,S)-carboxy-3-phenylpropyl]-Ala-Aib-Tyr-4-aminobenzoate (specific TOP enzyme inhibitor JA-2) [Dalio 2012]; N-[1-(R,S)-carboxy-3-phenylpropyl]-Ala-Aib-Tyr-p-aminobenzoate (specific inhibitor JA-2) [Simoes 2014]; DTT [Icimoto 2017]; JA-2 (specific inhibition) [Icimoto 2017]
Ki in Rattus norvegicus: 0.000023 mM for N-[1-(R,S)-carboxy-3-phenylpropyl]-Ala-(alpha-aminoisobutyryl)-Tyr-p-aminobenzoate [Shrimpton 2000]; 0.0004 mM for (o-aminobenzoyl)-GFSIFRQ-(N-(2,4-dinitrophenyl)ethylenediamine) (pH 7.4, 37°C) [Oliveira 2001]; 0.014 mM for (o-aminobenzoyl)-GFSPPRQ-(N-(2,4-dinitrophenyl)ethylenediamine) (pH 7.4, 37°C) [Oliveira 2001]; 0.042 mM for ATP [Portaro 2001]; 1.25 mM for ADP [Portaro 2001]; 0.0000142 mM for N-[1-(RS)-carboxy-3-phenylpropyl]-Ala-Ala-Tyr-p-aminobenzoate (pH 7.8, wild-type enzyme) [Sigman 2003]; 0.0000298 mM for N-[1-(RS)-carboxy-3-phenylpropyl]-Ala-Ala-Tyr-p-aminobenzoate (pH 7.8, mutant enzyme Y612F) [Sigman 2003]; 0.00004 mM for dynorphin A1-13 (inhibition of hydrolysis of 7-methoxycoumarin-4-acetyl-Pro-Leu-Gly-Pro-D-Lys-(2,4-dinitrophenyl)) [Rioli 2003]; 0.00256 mM for LVVYPWTQRY (inhibition of hydrolysis of 7-methoxycoumarin-4-acetyl-Pro-Leu-Gly-Pro-D-Lys-(2,4-dinitrophenyl)) [Rioli 2003]; 0.00429 mM for angiotensin I (inhibition of hydrolysis of 7-methoxycoumarin-4-acetyl-Pro-Leu-Gly-Pro-D-Lys-(2,4-dinitrophenyl)) [Rioli 2003]; 0.00536 mM for bradykinin (inhibition of hydrolysis of 7-methoxycoumarin-4-acetyl-Pro-Leu-Gly-Pro-D-Lys-(2,4-dinitrophenyl)) [Rioli 2003]; 0.00812 mM for angiotensin II (inhibition of hydrolysis of 7-methoxycoumarin-4-acetyl-Pro-Leu-Gly-Pro-D-Lys-(2,4-dinitrophenyl)) [Rioli 2003]; 0.01002 mM for VVYPWTQRY (inhibition of hydrolysis of 7-methoxycoumarin-4-acetyl-Pro-Leu-Gly-Pro-D-Lys-(2,4-dinitrophenyl)) [Rioli 2003]; 0.02776 mM for PVNFKFLSH (inhibition of hydrolysis of 7-methoxycoumarin-4-acetyl-Pro-Leu-Gly-Pro-D-Lys-(2,4-dinitrophenyl)) [Rioli 2003]
IC50 in Rattus norvegicus: 0.00006 mM for N-[1-(R,S)-carboxy-3-phenylpropyl]-Ala-Ala-Tyr-p-aminobenzoate (IC50: 0.00006 mM, potent and specific inhibitor, unstable in vivo due to cleavage between the alanine and tyrosine residues by the enzyme nephrilysin. This cleavage generates a potent inhibitor of angiotensin converting enzyme, thereby limiting the use of) [Steer 2002]; 0.00012 mM for N-[1-(R,S)-carboxy-3-phenylpropyl]-Ala-Ala-Tyr-(3-aminopropanoic acid) (IC50: 0.00012 mM, complete degradation by nephrilysin) [Steer 2002]; 0.00066 mM for N-[1-(R,S)-carboxy-3-phenylpropyl]-Ala-Pro-Tyr-(3-aminopropanoic acid) (IC50: 0.00066 mM, no cleavage by nephrilysin) [Steer 2002]; 0.00079 mM for N-[1-(R,S)-carboxy-3-phenylpropyl]-Ala-Pro-Phe-(3-aminopropanoic acid) (IC50: 0.00079 mM, no cleavage by nephrilysin) [Steer 2002]; 0.0028 mM for N-[1-(R,S)-carboxy-3-phenylpropyl]-Ala-(3-amino-2-methylpropanoyl)-Phe-(3-aminopropanoic acid) (IC50: 0.0028 mM, no cleavage by nephrilysin) [Steer 2002]; 0.0036 mM for N-[1-(R,S)-carboxy-3-phenylpropyl]-Ala-Ala-Phe-(3-aminopropanoic acid) (IC50: 0.0036 mM, no cleavage by nephrilysin) [Steer 2002]; 0.0056 mM for N-[1-(R,S)-carboxy-3-phenylpropyl]-Ala-(3-aminopropanoyl)-Tyr-(3-aminopropanoic acid) (IC50: 0.0056 mM, no cleavage by nephrilysin) [Steer 2002]; 0.0056 mM for N-[1-(R,S)-carboxy-3-phenylpropyl]-Ala-(piperidine-3-carboxyl)-Tyr-(3-aminopropanoic acid) (IC50: 0.0056 mM, no cleavage by nephrilysin) [Steer 2002]; 0.0063 mM for N-[1-(R,S)-carboxy-3-phenylpropyl]-Ala-(3-amino-2-methylpropanoyl)-Tyr-3-aminopropanoic acid (IC50: 0.0063 mM, no cleavage by nephrilysin) [Steer 2002]; 0.0063 mM for N-[1-(R,S)-carboxy-3-phenylpropyl]-Ala-((3S)-pyrrolidine-3-carboxyl)-Phe-(3-aminopropanoic acid) (IC50: 0.0063 mM, no cleavage by nephrilysin) [Steer 2002]; 0.0069 mM for N-[1-(R,S)-carboxy-3-phenylpropyl]-Ala-((3S)-pyrrolidine-3-carboxyl)-Tyr-(3-aminopropanoic acid) (IC50: 0.0069 mM, no cleavage by nephrilysin) [Steer 2002]; 0.01 mM for N-[1-(R,S)-carboxy-3-phenylpropyl]-Ala-(piperidine-3-carboxyl)-Phe-(3-aminopropanoic acid) (IC50: 0.01 mM, no cleavage by nephrilysin) [Steer 2002]; 0.0251 mM for N-[1-(R,S)-carboxy-3-phenylpropyl]-Ala-Ala-((3S)-3-amino-4-(4-hydroxyphenyl)butanoyl)-(3-aminopropanoic acid) (IC50: 0.0251 mM, no cleavage by nephrilysin) [Steer 2002]; 0.04 mM for N-[1-(R,S)-carboxy-3-phenylpropyl]-Ala-Ala-beta-2-Phe-(3-aminopropanoylic acid) (IC50: 0.04 mM, no cleavage by nephrilysin) [Steer 2002]; 0.0631 mM for N-[1-(R,S)-carboxy-3-phenylpropyl]-Ala-(3-amino-2-methylpropanoyl)-((3S)-3-amino-4-phenylbutanoyl)-(3-aminopropanoic acid) (IC50: 0.0631 mM, no cleavage by nephrilysin) [Steer 2002]
IC50 in Rattus norvegicus: 0.0794 mM for N-[1-(R,S)-carboxy-3-phenylpropyl]-Ala-(3-amino-2-methylpropanoyl)-((3R)-3-amino-4-phenylbutanoyl)-(3-aminopropanoic acid) (IC50: 0.0794 mM, no cleavage by nephrilysin) [Steer 2002]; 0.158 mM for N-[1-(R,S)-carboxy-3-phenylpropyl]-Ala-(3-amino-2-methylpropanoyl)-(2-aminomethyl-3-phenylpropionyl)-(3-aminopropanoic acid) (IC50: 0.158 mM, no cleavage by nephrilysin) [Steer 2002]; 0.007 mM for Arg-Pro-Pro-Gly-Phe-Ser-Pro-Phe-Arg (IC50: 0.007 mM, degradation by EC 3.4.24.15) [Lew 2001]; 0.012 mM for RPPG-((3R)-3-amino-4-phenylbutanoic acid)-SPFR (IC50: 0.012 mM) [Lew 2001]; 0.02 mM for RPPG-((3S)-3-amino-4-phenylbutanoic acid)-SPFR (IC50: 0.02 mM) [Lew 2001]
KM in Rattus norvegicus: 0.037 mM for pGlu-Leu-Tyr-Glu-Asn-Lys-Pro-Arg-Arg-Pro-Tyr-Ile-Leu [Orlowski 1989]; 0.038 mM for Tyr-Gly-Gly-Phe-Leu-Arg-Lys-Tyr-Pro [Orlowski 1989]; 0.058 mM for benzoyl-Gly-Ala-Ala-Phe-p-aminobenzoate [Orlowski 1989]; 0.06 mM for Tyr-Gly-Gly-Phe-Leu-Arg-Arg-Ile [Orlowski 1989]; 0.067 mM for Arg-Pro-Pro-Gly-Phe-Ser-Pro-Phe-Arg [Orlowski 1989]; 0.095 mM for pGlu-His-Trp-Ser-Tyr-Gly-Leu-Arg-Pro-Gly-NH2 [Orlowski 1989]; 0.1 mM for tert-butoxycarbonyl-Phe-Ala-Ala-Phe-p-aminobenzoate [Orlowski 1989]; 0.39 mM for benzoyl-Gly-Phe-Ala-Phe-p-aminobenzoate [Orlowski 1989]; 0.83 mM for benzoyl-Gly-Ala-Ala-Phe-p-aminobenzoate [Orlowski 1989]; 1.36 mM for benzoyl-Gly-Gly-Ala-Phe-p-aminobenzoate [Orlowski 1989]; 1.54 mM for benzoyl-Gly-Ala-Ala-Leu-p-aminobenzoate [Orlowski 1989]; 3.45 mM for benzoyl-Gly-Ala-Ala-Gly-p-aminobenzoate [Orlowski 1989]; 0.0014 mM for (7-methoxycoumarin-4-yl)acetyl-Gly-Gly-Phe-Leu-Arg-Arg-Ala-Lys-dinitrophenyl (recombinant enzyme from E. coli) [Barrett 1995]; 0.0025 mM for (7-methoxycoumarin-4-yl)acetyl-Gly-Gly-Phe-Ile-Arg-Arg-Ala-Lys-dinitrophenyl (recombinant enzyme from E. coli) [Barrett 1995]; 0.012 mM for dinitrophenyl-Pro-Leu-Gly-Pro-Trp-D-Lys [Barrett 1995]; 0.0161 mM for dinitrophenyl-Pro-Leu-Gly-Pro-Trp-D-Lys (recombinant enzyme from E. coli) [Barrett 1995]; 0.023 mM for 7-methoxycoumarin-3-carboxylyl-Pro-Leu-Gly-Pro-D-Lys-dinitrophenyl [Barrett 1995]; 0.0343 mM for 7-methoxycoumarin-3-carboxylyl-Pro-Leu-Gly-Pro-D-Lys-dinitrophenyl (recombinant enzyme from E. coli) [Barrett 1995]; 0.031 mM for benzoyl-Gly-Phe-Phe-Ala-Ala-Phe-p-aminobenzoate [Orlowski 1983]; 0.16 mM for benzoyl-Gly-Phe-Ala-Ala-Phe-p-aminobenzoate [Orlowski 1983]; 0.22 mM for tert-butoxycarbonyl-Phe-Ala-Ala-Phe-p-aminobenzoate [Orlowski 1983]; 0.24 mM for benzoyl-Gly-Lys-Arg-Ala-Ala-Phe-p-aminobenzoate [Orlowski 1983]; 0.37 mM for benzoyl-Gly-Arg-Ala-Ala-Phe-4-aminobenzoate [Orlowski 1983]; 0.49 mM for benzoyl-Gly-Ala-Ala-Phe-p-aminobenzoate [Orlowski 1983]; 0.51 mM for benzoyl-Gly-Phe-Ala-Phe-p-aminobenzoate [Orlowski 1983]; 0.72 mM for benzoyl-Gly-Asp-Ala-Ala-Phe-4-aminobenzoate [Orlowski 1983]; 2 mM for benzoyl-Gly-Gly-Ala-Phe-p-aminobenzoate [Orlowski 1983]; 2.5 mM for benzoyl-Gly-Ala-Ala-Leu-p-aminobenzoate [Orlowski 1983]; 3.1 mM for benzoyl-Gly-Ala-Ala-Gly-p-aminobenzoate [Orlowski 1983]; 0.00016 mM for (o-aminobenzoyl)-IFSPFRQ-(N-(2,4-dinitrophenyl)ethylenediamine) (pH 7.4, 37°C) [Oliveira 2001]; 0.00019 mM for (o-aminobenzoyl)-GFSPFRR-(N-(2,4-dinitrophenyl)ethylenediamine) (pH 7.4, 37°C) [Oliveira 2001]
KM in Rattus norvegicus: 0.00027 mM for (o-aminobenzoyl)-GFNPFRQ-(N-(2,4-dinitrophenyl)ethylenediamine) (pH 7.4, 37°C) [Oliveira 2001]; 0.00038 mM for (o-aminobenzoyl)-GFLPFRQ-(N-(2,4-dinitrophenyl)ethylenediamine) (pH 7.4, 37°C) [Oliveira 2001]; 0.0005 mM for (o-aminobenzoyl)-GFSPFRI-(N-(2,4-dinitrophenyl)ethylenediamine) (pH 7.4, 37°C) [Oliveira 2001]; 0.00057 mM for (o-aminobenzoyl)-GFSPFRL-(N-(2,4-dinitrophenyl)ethylenediamine) (pH 7.4, 37°C) [Oliveira 2001]; 0.00069 mM for (o-aminobenzoyl)-GFSFFRQ-(N-(2,4-dinitrophenyl)ethylenediamine) (pH 7.4, 37°C) [Oliveira 2001]; 0.00069 mM for (o-aminobenzoyl)-GFSPFRF-(N-(2,4-dinitrophenyl)ethylenediamine) (pH 7.4, 37°C) [Oliveira 2001]; 0.00071 mM for (o-aminobenzoyl)-GFAPFRQ-(N-(2,4-dinitrophenyl)ethylenediamine) (pH 7.4, 37°C) [Oliveira 2001]; 0.00072 mM for (o-aminobenzoyl)-GFHPFRQ-(N-(2,4-dinitrophenyl)ethylenediamine) (pH 7.4, 37°C) [Oliveira 2001]; 0.00078 mM for (o-aminobenzoyl)-NFSPFRQ-(N-(2,4-dinitrophenyl)ethylenediamine) (pH 7.4, 37°C) [Oliveira 2001]; 0.00082 mM for (o-aminobenzoyl)-LFSPFRQ-(N-(2,4-dinitrophenyl)ethylenediamine) (pH 7.4, 37°C) [Oliveira 2001]; 0.00099 mM for (o-aminobenzoyl)-GFIPFRQ-(N-(2,4-dinitrophenyl)ethylenediamine) (pH 7.4, 37°C) [Oliveira 2001]; 0.001 mM for (o-aminobenzoyl)-FFSPFRQ-(N-(2,4-dinitrophenyl)ethylenediamine) (pH 7.4, 37°C) [Oliveira 2001]; 0.0011 mM for (o-aminobenzoyl)-GFSHFRQ-(N-(2,4-dinitrophenyl)ethylenediamine) (pH 7.4, 37°C) [Oliveira 2001]; 0.0012 mM for (o-aminobenzoyl)-EFSPFRQ-(N-(2,4-dinitrophenyl)ethylenediamine) (pH 7.4, 37°C) [Oliveira 2001]; 0.0012 mM for (o-aminobenzoyl)-GFSXFRQ-(N-(2,4-dinitrophenyl)ethylenediamine) (pH 7.4, 37°C) [Oliveira 2001]; 0.0012 mM for (o-aminobenzoyl)-GFSAFRQ-(N-(2,4-dinitrophenyl)ethylenediamine) (pH 7.4, 37°C) [Oliveira 2001]; 0.0012 mM for (o-aminobenzoyl)-GFSPFRE-(N-(2,4-dinitrophenyl)ethylenediamine) (pH 7.4, 37°C) [Oliveira 2001]; 0.0014 mM for (o-aminobenzoyl)-SFSPFRQ-(N-(2,4-dinitrophenyl)ethylenediamine) (pH 7.4, 37°C) [Oliveira 2001]; 0.0014 mM for (o-aminobenzoyl)-GFFPFRQ-(N-(2,4-dinitrophenyl)ethylenediamine) (pH 7.4, 37°C) [Oliveira 2001]; 0.0015 mM for (o-aminobenzoyl)-QFSPFRQ-(N-(2,4-dinitrophenyl)ethylenediamine) (pH 7.4, 37°C) [Oliveira 2001]; 0.0015 mM for (o-aminobenzoyl)-RFSPFRQ-(N-(2,4-dinitrophenyl)ethylenediamine) (pH 7.4, 37°C) [Oliveira 2001]; 0.0015 mM for (o-aminobenzoyl)-GFSPHRQ-(N-(2,4-dinitrophenyl)ethylenediamine) (pH 7.4, 37°C) [Oliveira 2001]; 0.0016 mM for (o-aminobenzoyl)-GFSLFRQ-(N-(2,4-dinitrophenyl)ethylenediamine) (pH 7.4, 37°C) [Oliveira 2001]
KM in Rattus norvegicus: 0.0016 mM for (o-aminobenzoyl)-GFSNFRQ-(N-(2,4-dinitrophenyl)ethylenediamine) (pH 7.4, 37°C) [Oliveira 2001]; 0.0017 mM for (o-aminobenzoyl)-GFSPFIQ-(N-(2,4-dinitrophenyl)ethylenediamine) (pH 7.4, 37°C) [Oliveira 2001]; 0.0017 mM for (o-aminobenzoyl)-HFSPFRQ-(N-(2,4-dinitrophenyl)ethylenediamine) (pH 7.4, 37°C) [Oliveira 2001]; 0.0018 mM for (o-aminobenzoyl)-GFSPRRQ-(N-(2,4-dinitrophenyl)ethylenediamine) (pH 7.4, 37°C) [Oliveira 2001]; 0.0018 mM for (o-aminobenzoyl)-GFSPFRN-(N-(2,4-dinitrophenyl)ethylenediamine) (pH 7.4, 37°C) [Oliveira 2001]; 0.0019 mM for (o-aminobenzoyl)-GFSPFFQ-(N-(2,4-dinitrophenyl)ethylenediamine) (pH 7.4, 37°C) [Oliveira 2001]; 0.002 mM for (o-aminobenzoyl)-GFSPFAQ-(N-(2,4-dinitrophenyl)ethylenediamine) (pH 7.4, 37°C) [Oliveira 2001]; 0.0022 mM for (o-aminobenzoyl)-GFSPFRQ-(N-(2,4-dinitrophenyl)ethylenediamine) (pH 7.4, 37°C) [Oliveira 2001]; 0.0022 mM for (o-aminobenzoyl)-GFSRFRQ-(N-(2,4-dinitrophenyl)ethylenediamine) (pH 7.4, 37°C) [Oliveira 2001]; 0.0028 mM for (o-aminobenzoyl)-GISPFRQ-(N-(2,4-dinitrophenyl)ethylenediamine) (pH 7.4, 37°C) [Oliveira 2001]; 0.003 mM for (o-aminobenzoyl)-DFSPFRQ-(N-(2,4-dinitrophenyl)ethylenediamine) (pH 7.4, 37°C) [Oliveira 2001]; 0.0036 mM for (o-aminobenzoyl)-GRSPFRQ-(N-(2,4-dinitrophenyl)ethylenediamine) (pH 7.4, 37°C) [Oliveira 2001]; 0.0037 mM for (o-aminobenzoyl)-GLSPFRQ-(N-(2,4-dinitrophenyl)ethylenediamine) (pH 7.4, 37°C) [Oliveira 2001]; 0.0037 mM for (o-aminobenzoyl)-GPSPFRQ-(N-(2,4-dinitrophenyl)ethylenediamine) (pH 7.4, 37°C) [Oliveira 2001]; 0.0037 mM for (o-aminobenzoyl)-GFSSFRQ-(N-(2,4-dinitrophenyl)ethylenediamine) (pH 7.4, 37°C) [Oliveira 2001]; 0.0038 mM for (o-aminobenzoyl)-GFSPFQQ-(N-(2,4-dinitrophenyl)ethylenediamine) (pH 7.4, 37°C) [Oliveira 2001]; 0.0038 mM for (o-aminobenzoyl)-GFSEFRQ-(N-(2,4-dinitrophenyl)ethylenediamine) (pH 7.4, 37°C) [Oliveira 2001]; 0.004 mM for (o-aminobenzoyl)-GFSPARQ-(N-(2,4-dinitrophenyl)ethylenediamine) (pH 7.4, 37°C) [Oliveira 2001]; 0.0042 mM for (o-aminobenzoyl)-GASPFRQ-(N-(2,4-dinitrophenyl)ethylenediamine) (pH 7.4, 37°C) [Oliveira 2001]; 0.0043 mM for (o-aminobenzoyl)-GFSPQRQ-(N-(2,4-dinitrophenyl)ethylenediamine) (pH 7.4, 37°C) [Oliveira 2001]; 0.0043 mM for (o-aminobenzoyl)-GFSPFRS-(N-(2,4-dinitrophenyl)ethylenediamine) (pH 7.4, 37°C) [Oliveira 2001]; 0.0044 mM for (o-aminobenzoyl)-GFSPFLQ-(N-(2,4-dinitrophenyl)ethylenediamine) (pH 7.4, 37°C) [Oliveira 2001]; 0.0045 mM for (o-aminobenzoyl)-GFSPLRQ-(N-(2,4-dinitrophenyl)ethylenediamine) (pH 7.4, 37°C) [Oliveira 2001]
KM in Rattus norvegicus: 0.0045 mM for (o-aminobenzoyl)-AFSPFRQ-(N-(2,4-dinitrophenyl)ethylenediamine) (pH 7.4, 37°C) [Oliveira 2001]; 0.0045 mM for (o-aminobenzoyl)-GNSPFRQ-(N-(2,4-dinitrophenyl)ethylenediamine) (pH 7.4, 37°C) [Oliveira 2001]; 0.0048 mM for (o-aminobenzoyl)-GHSPFRQ-(N-(2,4-dinitrophenyl)ethylenediamine) (pH 7.4, 37°C) [Oliveira 2001]; 0.0048 mM for (o-aminobenzoyl)-GFSPFRA-(N-(2,4-dinitrophenyl)ethylenediamine) (pH 7.4, 37°C) [Oliveira 2001]; 0.005 mM for (o-aminobenzoyl)-GFSPNRQ-(N-(2,4-dinitrophenyl)ethylenediamine) (pH 7.4, 37°C) [Oliveira 2001]; 0.0052 mM for (o-aminobenzoyl)-GFEPFRQ-(N-(2,4-dinitrophenyl)ethylenediamine) (pH 7.4, 37°C) [Oliveira 2001]; 0.0053 mM for (o-aminobenzoyl)-GFRPFRQ-(N-(2,4-dinitrophenyl)ethylenediamine) (pH 7.4, 37°C) [Oliveira 2001]; 0.0059 mM for (o-aminobenzoyl)-GFSPFRP-(N-(2,4-dinitrophenyl)ethylenediamine) [Oliveira 2001]; 0.006 mM for (o-aminobenzoyl)-GFPPFRQ-(N-(2,4-dinitrophenyl)ethylenediamine) (pH 7.4, 37°C) [Oliveira 2001]; 0.006 mM for (o-aminobenzoyl)-GSSPFRQ-(N-(2,4-dinitrophenyl)ethylenediamine) (pH 7.4, 37°C) [Oliveira 2001]; 0.0068 mM for (o-aminobenzoyl)-GFDPFRQ-(N-(2,4-dinitrophenyl)ethylenediamine) (pH 7.4, 37°C) [Oliveira 2001]; 0.007 mM for (o-aminobenzoyl)-GFSPFSQ-(N-(2,4-dinitrophenyl)ethylenediamine) (pH 7.4, 37°C) [Oliveira 2001]; 0.0073 mM for (o-aminobenzoyl)-GFSPSRQ-(N-(2,4-dinitrophenyl)ethylenediamine) (pH 7.4, 37°C) [Oliveira 2001]; 0.0075 mM for (o-aminobenzoyl)-GFSQFRQ-(N-(2,4-dinitrophenyl)ethylenediamine) (pH 7.4, 37°C) [Oliveira 2001]; 0.0076 mM for (o-aminobenzoyl)-GFSDFRQ-(N-(2,4-dinitrophenyl)ethylenediamine) (pH 7.4, 37°C) [Oliveira 2001]; 0.0085 mM for (o-aminobenzoyl)-GFSPIRQ-(N-(2,4-dinitrophenyl)ethylenediamine) (pH 7.4, 37°C) [Oliveira 2001]; 0.0099 mM for (o-aminobenzoyl)-GQSPFRQ-(N-(2,4-dinitrophenyl)ethylenediamine) (pH 7.4, 37°C) [Oliveira 2001]; 0.0126 mM for (o-aminobenzoyl)-GFSPFHQ-(N-(2,4-dinitrophenyl)ethylenediamine) (pH 7.4, 37°C) [Oliveira 2001]; 0.0139 mM for (o-aminobenzoyl)-GFSPFDQ-(N-(2,4-dinitrophenyl)ethylenediamine) (pH 7.4, 37°C) [Oliveira 2001]; 0.0149 mM for (o-aminobenzoyl)-GFQPFRQ-(N-(2,4-dinitrophenyl)ethylenediamine) (pH 7.4, 37°C) [Oliveira 2001]; 0.0166 mM for (o-aminobenzoyl)-GDSPFRQ-(N-(2,4-dinitrophenyl)ethylenediamine) (pH 7.4, 37°C) [Oliveira 2001]; 0.018 mM for (o-aminobenzoyl)-GFSPERQ-(N-(2,4-dinitrophenyl)ethylenediamine) (pH 7.4, 37°C) [Oliveira 2001]; 0.0203 mM for (o-aminobenzoyl)-GFSPFPQ-(N-(2,4-dinitrophenyl)ethylenediamine) (pH 7.4, 37°C) [Oliveira 2001]
KM in Rattus norvegicus: 0.0225 mM for (o-aminobenzoyl)-GESPFRQ-(N-(2,4-dinitrophenyl)ethylenediamine) (pH 7.4, 37°C) [Oliveira 2001]; 0.037 mM for (o-aminobenzoyl)-GFSPDRQ-(N-(2,4-dinitrophenyl)ethylenediamine) (pH 7.4, 37°C) [Oliveira 2001]; 0.119 mM for (o-aminobenzoyl)-GFSPFEQ-(N-(2,4-dinitrophenyl)ethylenediamine) (pH 7.4, 37°C) [Oliveira 2001]; 0.131 mM for (o-aminobenzoyl)-GFSPFNQ-(N-(2,4-dinitrophenyl)ethylenediamine) (pH 7.4, 37°C) [Oliveira 2001]; 0.004 mM for 7-methoxycoumarin-4-acetyl-Pro-Leu-Gly-Pro-Lys-(2,4-dinitrophenyl) (pH 7.0, with Ca2+) [Sigman 2003]; 0.0046 mM for 7-methoxycoumarin-4-acetyl-Pro-Leu-Gly-Pro-Lys-(2,4-dinitrophenyl) (pH 7.8, wild-type enzyme) [Sigman 2003]; 0.0051 mM for 7-methoxycoumarin-4-acetyl-Pro-Leu-Gly-Pro-Lys-(2,4-dinitrophenyl) (pH 7.8, mutant enzyme Y612F) [Sigman 2003]; 0.01 mM for 7-methoxycoumarin-4-acetyl-Pro-Leu-Gly-Pro-Lys-(2,4-dinitrophenyl) (pH 7.0, without Ca2+ or at pH 5.8 with or without Ca2+) [Sigman 2003]; 0.000057 mM for 7-methoxycoumarin-4-acetyl-(L-Ala-L-Lys(2,4-dinitrophenyl))-bradykinin (pH 7.8, 23°C) [Sigman 2005]; 0.00013 mM for 7-methoxycoumarin-4-acetyl-(L-Ala-L-Lys(2,4-dinitrophenyl))-bradykinin (pH 7.8, 23°C, presence of 1.5 M urea) [Sigman 2005]; 0.00048 mM for 7-methoxycoumarin-4-acetyl-(L-Ala-L-Lys(2,4-dinitrophenyl))-bradykinin (pH 7.8, 23°C, presence of 2.5 M urea) [Sigman 2005]; 0.00127 mM for 7-methoxycoumarin-4-acetyl-(L-Ala-L-Lys(2,4-dinitrophenyl))-bradykinin (pH 7.8, 23°C, presence of 3.5 M urea) [Sigman 2005]; 0.0004 mM for Abz-GFSIFRQEDDnp (pH 7.4, 37°C, recombinant GST-tagged wild-type enzyme) [Machado 2007]; 0.0007 mM for Abz-GFSFFRQEDDnp (pH 7.4, 37°C, recombinant GST-tagged wild-type enzyme) [Machado 2007]; 0.0008 mM for Abz-GFSWFRQEDDnp (pH 7.4, 37°C, recombinant GST-tagged wild-type enzyme) [Machado 2007]; 0.0009 mM for Abz-GFSyFRQEDDnp (pH 7.4, 37°C, recombinant GST-tagged wild-type enzyme) [Machado 2007]; 0.0011 mM for Abz-GFSRFRQEDDnp (pH 7.4, 37°C, recombinant GST-tagged wild-type enzyme) [Machado 2007]; 0.0012 mM for Abz-GFSAFRQEDDnp (pH 7.4, 37°C, recombinant GST-tagged wild-type enzyme) [Machado 2007]; 0.0012 mM for Abz-GFSQFRQEDDnp (pH 7.4, 37°C, recombinant GST-tagged wild-type enzyme) [Machado 2007]; 0.0014 mM for Abz-GFSIFRQEDDnp (pH 7.4, 37°C, recombinant GST-tagged mutant Y605F) [Machado 2007]; 0.0015 mM for 2-aminobenzoyl-GFSPFRQ-(N-2,4-dinitrophenyl)ethylenediamine (pH 7.4, 37°C, recombinant GST-tagged mutant Y605F) [Machado 2007]; 0.0015 mM for Abz-GFSWFRQEDDnp (pH 7.4, 37°C, recombinant GST-tagged mutant Y605F) [Machado 2007]

References:
[Dahms 1992] Dahms, P.; Mentlein, R. Purification of the main somatostatin-degrading proteases from rat and pig brains, their action on other neuropeptides, and their identification as endopeptidases 24.15 and 24.16 (1992), Eur. J. Biochem., 208, 145-154.
[McKie 1995] McKie, N.; Dando, P.M.; Brown, M.A.; Barrett, A.J. Rat thimet oligopeptidase: large-scale expression in Escherichia coli and characterization of the recombinant enzyme (1995), Biochem. J., 309, 203-207.
[Tisljar 1990] Tisljar, U.; Barrett, A.J. Thiol-dependent metallo-endopeptidase characteristics of Pz-peptidase in rat and rabbit (1990), Biochem. J., 267, 531-533.
[Orlowski 1989] Orlowski, M.; Reznik, S.; Ayala, J.; Pierotti, A.R. Endopeptidase 24.15 from rat testes. Isolation of the enzyme and its specificity toward synthetic and natural peptides, including enkephalin-containing peptides (1989), Biochem. J., 261, 951-958.
[Barrett 1995] Barrett, A.J.; Brown, M.A.; Dando, P.M.; Knight, C.G.; McKie, N.; Rawlings, N.D.; Serizawa, A. Thimet oligopeptidase and oligopeptidase M or neurolysin (1995), Methods Enzymol., 248, 529-556.
[Orlowski 1983] Orlowski, M.; Michaud, C.; Chu, T.G. A soluble metalloendopeptidase from rat brain. Purification of the enzyme and determination of specificity with synthetic and natural peptides (1983), Eur. J. Biochem., 135, 81-88.
[Shrimpton 2000] Shrimpton, C.N.; Abbenante, G.; Lew, R.A.; Smith, A.I. Development and characterization of novel potent and stable inhibitors of endopeptidase EC 3.4.24.15 (2000), Biochem. J., 345, 351-356.
[Oliveira 2001] Oliveira, V.; Campos, M.; Melo, R.L.; Ferro, E.S.; Camargo, A.C.; Juliano, M.A.; Juliano, L. Substrate specificity characterization of recombinant metallo oligo-peptidases thimet oligopeptidase and neurolysin (2001), Biochemistry, 40, 4417-4425.
[Steer 2002] Steer, D.; Lew, R.; Perlmutter, P.; Smith, A.I.; Aguilar, M.I. Inhibitors of metalloendopeptidase EC 3.4.24.15 and EC 3.4.24.16 stabilized against proteolysis by the incorporation of beta-amino acids (2002), Biochemistry, 41, 10819-10826.
[Portaro 2001] Portaro, F.C.; Hayashi, M.A.; Silva, C.L.; de Camargo, A.C. Free ATP inhibits thimet oligopeptidase (EC 3.4.24.15) activity, induces autophosphorylation in vitro, and controls oligopeptide degradation in macrophage (2001), Eur. J. Biochem., 268, 887-894.
[Lew 2001] Lew, R.A.; Boulos, E.; Stewart, K.M.; Perlmutter, P.; Harte, M.F.; Bond, S.; Reeve, S.B.; Norman, M.U.; Lew, M.J.; Aguilar, M.I.; Smith, I. Substrate analogues incorporating b-amino acids: potential application for peptidase inhibition (2001), FASEB J., 15, 1664-1666.
[Sigman 2003] Sigman, J.A.; Edwards, S.R.; Pabon, A.; Glucksman, M.J.; Wolfson, A.J. pH dependence studies provide insight into the structure and mechanism of thimet oligopeptidase (EC 3.4.24.15) (2003), FEBS Lett., 545, 224-228.
[Rioli 2003] Rioli, V.; Gozzo, F.C.; Heimann, A.S.; Linardi, A.; Krieger, J.E.; Shida, C.S.; Almeida, P.C.; Hyslop, S.; Eberlin, M.N.; Ferro, E.S. Novel natural peptide substrates for endopeptidase 24.15, neurolysin, and angiotensin-converting enzyme (2003), J. Biol. Chem., 278, 8547-8555.
[Molina 2000] Molina, H.M.; Carmona, A.K.; Kouyoumdjian, M.; Borges, D.R. Thimet oligopeptidase EC 3.4.24.15 is a major liver kininase (2000), Life Sci., 67, 509-520.
[Sigman 2005] Sigman, J.A.; Patwa, T.H.; Tablante, A.V.; Joseph, C.D.; Glucksman, M.J.; Wolfson, A.J. Flexibility in substrate recognition by thimet oligopeptidase as revealed by denaturation studies (2005), Biochem. J., 388, 255-261.
[Oliveira 2005] Oliveira, V.; Garrido, P.A.; Rodrigues, C.C.; Colquhoun, A.; Castro, L.M.; Almeida, P.C.; Shida, C.S.; Juliano, M.A.; Juliano, L.; Camargo, A.C.; Hyslop, S.; Roberts, J.L.; Grum-Tokars, V.; Glucksman, M.J.; Ferro, E.S. Calcium modulates endopeptidase 24.15 (EC 3.4.24.15) membrane association, secondary structure and substrate specificity (2005), FEBS J., 272, 2978-2992.
[Jeske 2006] Jeske, N.A.; Berg, K.A.; Cousins, J.C.; Ferro, E.S.; Clarke, W.P.; Glucksman, M.J.; Roberts, J.L. Modulation of bradykinin signaling by EP24.15 and EP24.16 in cultured trigeminal ganglia (2006), J. Neurochem., 97, 13-21.
[Machado 2007] Machado, M.F.; Rioli, V.; Dalio, F.M.; Castro, L.M.; Juliano, M.A.; Tersariol, I.L.; Ferro, E.S.; Juliano, L.; Oliveira, V. The role of Tyr605 and Ala607 of thimet oligopeptidase and Tyr606 and Gly608 of neurolysin in substrate hydrolysis and inhibitor binding (2007), Biochem. J., 404, 279-288.
[Demasi 2008] Demasi, M.; Piassa Filho, G.M.; Castro, L.M.; Ferreira, J.C.; Rioli, V.; Ferro, E.S. Oligomerization of the cysteinyl-rich oligopeptidase EP24.15 is triggered by S-glutathionylation (2008), Free Radic. Biol. Med., 44, 1180-1190.
[Bruce 2008] Bruce, L.A.; Sigman, J.A.; Randall, D.; Rodriguez, S.; Song, M.M.; Dai, Y.; Elmore, D.E.; Pabon, A.; Glucksman, M.J.; Wolfson, A.J. Hydrogen bond residue positioning in the 599-611 loop of thimet oligopeptidase is required for substrate selection (2008), FEBS J., 275, 5607-5617.
[Berti 2009] Berti, D.A.; Morano, C.; Russo, L.C.; Castro, L.M.; Cunha, F.M.; Zhang, X.; Sironi, J.; Klitzke, C.F.; Ferro, E.S.; Fricker, L.D. Analysis of intracellular substrates and products of thimet oligopeptidase (EC 3.4.24.15) in human embryonic kidney 293 cells (2009), J. Biol. Chem., 284, 14105-14116.
[Wu 1997] Wu, T.J.; Pierotti, A.R.; Jakubowski, M.; Sheward, W.J.; Glucksman, M.J.; Smith, A.I.; King, J.C.; Fink, G.; Roberts, J.L. Endopeptidase EC 3.4.24.15 presence in the rat median eminence and hypophysial portal blood and its modulation of the luteinizing hormone surge (1997), J. Neuroendocrinol., 9, 813-822.
[Cleverly 2010] Cleverly, K.; Wu, T.J. Is the metalloendopeptidase EC 3.4.24.15 (EP24.15), the enzyme that cleaves luteinizing hormone-releasing hormone (LHRH), an activating enzyme? (2010), Reproduction, 139, 319-330.
[Dalio 2012] Dalio, F.M.; Visniauskas, B.; Bicocchi, E.S.; Perry, J.C.; Freua, R.; Gesteira, T.F.; Nader, H.B.; Machado, M.F.; Tufik, S.; Ferro, E.S.; Andersen, M.L.; Toledo, C.A.; Chagas, J.R.; Oliveira, V. Acute cocaine treatment increases thimet oligopeptidase in the striatum of rat brain (2012), Biochem. Biophys. Res. Commun., 419, 724-727.
[Simoes 2014] Simoes, P.S.; Visniauskas, B.; Perosa, S.R.; Yacubian, E.M.; Centeno, R.; Canzian, M.; Lopes-Cendes, I.; Maurer Morelli, C.V.; Carrete, H.; Cavalheiro, E.A.; Tufik, S.; Chagas, J.R.; Mazzacoratti, M.d.a..G. Expression and activity of thimet oligopeptidase (TOP) are modified in the hippocampus of subjects with temporal lobe epilepsy (TLE) (2014), Epilepsia, 55, 754-762.
[Icimoto 2017] Icimoto, M.Y.; Ferreira, J.C.; Yokomizo, C.H.; Bim, L.V.; Marem, A.; Gilio, J.M.; Oliveira, V.; Nantes, I.L. Redox modulation of thimet oligopeptidase activity by hydrogen peroxide (2017), FEBS Open Bio, 7, 1037-1050 .